2 monodehydro-L-ascorbate radical = L-dehydroascorbate + L-ascorbate
Rhea reaction RHEA:30267

Left side:
- 2 x monodehydro-L-ascorbate radical [monodehydro-L-ascorbate(1−)]: CHEBI:59513; formula C6H6O6, charge -1; SMILES [O]C1=C([O-])C(=O)O[C@@H]1[C@@H](O)CO
Right side:
- L-dehydroascorbate: CHEBI:58539; formula C6H5O6, charge -1; SMILES O=C1O[C-]([C@@H](O)CO)C(=O)C1=O
- L-ascorbate: CHEBI:38290; formula C6H7O6, charge -1; SMILES O=C1O[C@H]([C@@H](O)CO)C([O-])=C1O
Reaction SMILES (left to right): [H][C@]1([C@@H](O)CO)OC(=O)C([O-])=C1[O].[H][C@]1([C@@H](O)CO)OC(=O)C([O-])=C1[O]>>O=C1O[C-]([C@@H](O)CO)C(=O)C1=O.[H][C@]1([C@@H](O)CO)OC(=O)C(O)=C1[O-]
Status: approved, chemically balanced.
Cross-references: Reactome R-HSA-9640302.2; EcoCyc RXN-3523; MetaCyc RXN-3523; KEGG R03186
Comment: This reaction is a spontaneous reaction. RHEA:30267 part of RHEA:22996

Literature: PMID:6772104, PMID:15236572, PMID:16784232, PMID:6768357, PMID:7703247
